Alpha-1a adrenergic receptor
Homo sapiens, CORUM

Synonyms: ADRA1A homooligomer
Functions: G protein-coupled receptor signaling pathway; adrenergic receptor signaling pathway
Drugs: Epinephrine and norepinephrine are non-selective adrenic receptor agonists, oxymetazoline is a alpha1a adrenergic receptor-selective agonist and phentolamine is a alpha1a adrenergic receptor-selective antagonist (PMID: 12888550). Prazosin is a selective alpha1 adrenergic receptor antagonist (PMID: 12791181). The four most frequently prescribed alpha1-adrenergic receptor blockers (A1Bs) (alfuzosin, terazosin, doxazosin and tamsulosin) are all effective in relieving the symptoms of benign prostatic hyperplasia (BPH) (PMID: 18822025). Droxidopa is an oral prodrug converted by decarboxylation to norepinephrine in both the central and the peripheral nervous systems (PMID: 24729712). Midodrine is an alpha1 adrenoreceptor agonist (PMID: 23775146). Phenoxybenzamine is a non-competitive, long-acting, alpha-1- and alpha-2-adrenoceptor antagonist (PMID: 24829175). Phenylephrine is a pure alpha adrenergic receptor agonist (PMID: 30687737). Silodosin (KMD-3213) is an alpha1a adrenergic receptor inhibitor (PMID: 21116335).
Cell line: HEK-293 cells
Purification: coimmunoprecipitation; fluorescent resonance energy transfer
Reference: PMID 12888550

Subunits (1):
- ADRA1A (adrenoceptor alpha 1A): Alpha-1A adrenergic receptor
